Caption: ECGC induces IL-10 production and M2 macrophage polarization to suppress ALD development. Alcohol-induced liver injury is mediated through TLR2 but inhibited by TLR3 signaling. ECGC can effectively suppress alcohol-induced liver injury by inducing IL-10 expression and M2 polarization. The ECGC-mediated inhibitory effect on alcohol-induced liver injury is mediated by activating TLR3 and inhibiting TLR2 in Kupffer cells.
Paper: Kupffer Cell TLR2/3 Signaling: A Pathway for EGCG Amelioration of Ethanol-Induced Hepatic Injury. Torrey Y. Czech, et al. Cell Mol Gastroenterol Hepatol. 2020;9(1):187-188. PMC6926269, F1
Pathway figure: ECGC induces IL-10 production and M2 macrophage polarization to suppress ALD development
